Curated chemical-gene interactions, Comparative Toxicogenomics Database
Organism: Musca domestica

The compound results in increased activity of protein:
- HISCL1 (PMID 27139242)

Interactions in context:
- the compound inhibits the reaction [Histamine results in increased activity of HISCL1 protein] (PMID 27139242)

Compound: Serotonin (MeSH D012701)
